Socs2 (MGI:MGI:1201787)
GO-CAM causal activity model. Organism: Mus musculus.

Annotated activities:
- Socs2 has growth hormone receptor binding; input Ghr [physical interaction: PMID 15690087]
- Socs2 acts causally upstream of or within lactation [genetic interaction: PMID 11445538]
- Socs2 acts causally upstream of or within mammary gland alveolus development (results in development of mammary gland alveolus) [mutant phenotype: PMID 11445538]
- Socs2 acts causally upstream of or within negative regulation of receptor signaling pathway via JAK-STAT [genetic interaction: PMID 16469767]
- Socs2 acts causally upstream of or within positive regulation of neuron differentiation [direct assay: PMID 12368809]
- Socs2 acts causally upstream of or within negative regulation of multicellular organism growth [mutant phenotype: PMID 15690087]
- Socs2 acts causally upstream of or within regulation of multicellular organism growth [mutant phenotype: PMID 11401434]
- Socs2 acts causally upstream of or within intracellular signal transduction [mutant phenotype: PMID 15690087]